EC 2.4.1.22: lactose synthase (BRENDA)
Synonyms: alpha-lactalbumin, beta-1,4-galactosyltransferase, beta-GalT, beta1,4-galactosyltransferase, beta1,4-galactosyltransferase-1, beta4Gal-T1, c-LacdiNAcS, Gal-T1, GalNAc(beta1-4)GlcNAc synthase, glactosyltransferase, uridine diphosphogalactose-glucose, GT, HP0826, lacdiNAc, LACS, lactose synthase, lactose synthetase, LALBA, LgtB, More, N-acetyllactosamine synthase, UDP-galactose-glucose galactosyltransferase, UDPgalactose-glucose galactosyltransferase, UGT72B1
KEGG pathways: Galactose metabolism

Hill, R.L.; Brew, K. Lactose synthetase (1975), Adv. Enzymol. Relat. Areas Mol. Biol., 43, 411-490.
Organisms: Bos taurus, Capra hircus, Cavia porcellus, Homo sapiens, Ovis aries, Sus scrofa, Mammalia
Protein: female [Mammalia]
Natural substrates and products: UDPgalactose + glucose -> lactose + UDP (biosynthesis of lactose) [Mammalia]
Substrates and products: dUDPgalactose + D-glucose -> lactose + dUDP [Mammalia, Bos taurus]; UDPgalactose + alpha-methyl-D-glucose -> ? [Mammalia]; UDPgalactose + D-glucose -> lactose + UDP [Cavia porcellus, Mammalia, Homo sapiens, Sus scrofa, Bos taurus, Ovis aries, Capra hircus]; UDPgalactose + D-xylose -> ? [Mammalia]; UDPgalactose + gentiobiose -> ? [Mammalia]; UDPgalactose + maltose -> ? [Mammalia]
Metals and ions: Ca2+ (25% of the activation with Mn2+) [Mammalia]; Mg2+ (25% of the activation with Mn2+) [Mammalia]; Mn2+ [Cavia porcellus, Homo sapiens, Bos taurus]; Mn2+ (required, partially replaceable by Mg2+, Ca2+) [Mammalia]
Inhibitors (-): 2,4,6-Trinitrobenzenesulfonate (modification of alpha-lactalbumin) [Bos taurus]; 2-Hydroxy-5-nitrobenzyl bromide (modification of alpha-lactalbumin) [Bos taurus]; 2-mercaptoethanol (modification of alpha-lactalbumin) [Bos taurus]; 2-Nitrophenylsulfenyl chloride (modification of alpha-lactalbumin) [Bos taurus]; carbodiimide (at pH 4.5 rapid loss of the biological activity of alpha-lactalbumin) [Bos taurus]; Dimethyl-(2-hydroxy-5-nitrobenzyl)-sulfonium bromide (modification of alpha-lactalbumin) [Bos taurus]; dithiothreitol (the rate of reduction of the disulfide bond in alpha-lactalbumin is much faster with dithiothreitol than mercaptoethanol, and at 24°C proceeds to completion within minutes at pH 8) [Bos taurus]; Formylkynurenine [Bos taurus, Cavia porcellus, Homo sapiens, Mammalia]; glycinamide (at pH 4.5 rapid loss of the biological activity of alpha-lactalbumin) [Bos taurus]; Iodine [Bos taurus]; iodoacetate (modification of alpha-lactalbumin, carboxymethylation proceeds in the order His68, His32, His107. The activity decreases progressively as carboxymethylation proceeds, the fully carboxymethylated derivative has about 40% of the activity of the unmodified alpha-lactalbumin in lactose synthetase assay) [Bos taurus]; iodoacetate [Cavia porcellus, Homo sapiens, Mammalia]; Maleic anhydride [Bos taurus]; alpha-lactalbumin strongly inhibits the transfer of galactose to free N-acetylglucosamine [Mammalia]; N-Acetylimidazole [Bos taurus, Cavia porcellus, Homo sapiens, Mammalia]; Tetranitromethane [Bos taurus]
Specific activity: assay [Mammalia]
Localisation: membrane [Cavia porcellus, Homo sapiens, Bos taurus]; membrane (Golgi apparatus, galactosyl-transferase) [Mammalia]; rough endoplasmic reticulum (alpha-lactalbumin in synthesized on the rough endoplasmic reticulum) [Mammalia]; soluble [Cavia porcellus, Homo sapiens, Bos taurus]; soluble (alpha-lactalbumin is a soluble milk protein secreted throughout lactation) [Mammalia]
Source tissue: mammary gland [Cavia porcellus, Mammalia, Homo sapiens, Bos taurus]; milk [Bos taurus, Ovis aries, Capra hircus]
Post-translational modification: glycoprotein [Cavia porcellus, Mammalia, Homo sapiens]; glycoprotein (isolation of minor amounts of alpha-lactalbumin in milk which contains carbohydrate prosthetic group. Galactosyl transferase contains a considerable proportion of oligosaccharides) [Bos taurus]
Subunits: the enzyme is composed of two structurally and functionally dissimilar proteins: 1. UDP-galactose:N-acetylglucosamine-beta4-galactosyl transferase, EC 2.4.1.90. Its normal function is to catalyze the incorporation of galactose into 1,4-linkage with N-acetylglucosamine during the synthesis of oliogosaccharide prosthetic groups of certain glycoproteins, free N-acetylglucosamine also serves as an excellent acceptor for galactose leading to the formation of N-acetylgalactosamine, 2. alpha-lactalbumin, interaction of alpha-lactalbumin with the transferase leads to lactose synthesis when UDP-galactose and glucose are present [Mammalia]; the three main polypeptides determined by SDS-PAGE of galactosyl transferase are active: 54000 Da, 48000 Da and 42000 Da [Bos taurus]; MW of lactalbumin determined by nucleotide sequence MW of lactalbumin determined by nucleotide sequence: 14071 Da [Homo sapiens]; MW of lactalbumin determined by nucleotide sequence MW of lactalbumin determined by nucleotide sequence: 14179 Da [Bos taurus]; MW of lactalbumin determined by nucleotide sequence: guinea pig [Cavia porcellus]

Fitzgerald, D.K.; Brodbeck, U.; Kiyosawa, I.; Mawal, R.; Colvin, B.; Ebner, K.E. alpha-Lactalbumin and the lactose synthetase reaction (1970), J. Biol. Chem., 245, 2103-2108.
Organisms: Bos taurus
Substrates and products: UDPgalactose + D-glucose -> lactose + UDP (the galactosyl transferase can catalyze the transfer of galactose to glucose to form lactose in the absence of alpha-lactalbumin provided the glucose concentration is high)
KM: 1400 mM for glucose (reaction in absence of alpha-lactalbumin)
Source tissue: milk
Purification: galactosyl transferase component

Watkins, W.M.; Hassid, W.Z. The synthesis of lactose by particulate enzyme preparations from guinea pig and bovine mammary glands (1962), J. Biol. Chem., 237, 1432-1440.
Organisms: Bos taurus, Cavia porcellus
Substrates and products: UDPgalactose + D-glucose -> lactose + UDP [Cavia porcellus, Bos taurus]
Source tissue: mammary gland [Cavia porcellus, Bos taurus]

Ebner, K.E. Lactose synthetase (1973), The Enzymes, 3rd Ed. (Boyer, P. D. , ed. ), 9, 363-377.
Organisms: Bos taurus, Capra hircus, Homo sapiens, Mus musculus, Ovis aries, Sus scrofa, Mammalia
Protein: female [Mammalia]
Substrates and products: dUDPgalactose + D-glucose -> lactose + dUDP [Mammalia]; dUDPgalactose + D-glucose -> lactose + dUDP (dUDPgalactose is 80% as effective as UDP-D-galactose) [Bos taurus]; UDPgalactose + cellobiose -> ? (7.5% of the activity of glucose) [Bos taurus]; UDPgalactose + D-glucose -> lactose + UDP [Mammalia, Mus musculus, Homo sapiens, Sus scrofa, Ovis aries, Capra hircus]; UDPgalactose + D-glucose -> lactose + UDP (the galactosyl transferase can catalyze the transfer of galactose to glucose to form lactose in the absence of alpha-lactalbumin provided the glucose concentration is high) [Bos taurus]
Metals and ions: Mn2+ [Homo sapiens, Bos taurus]; Mn2+ (not replaceable by Mg2+, Ca2+) [Mammalia]
Inhibitors (-): 2-deoxy-D-glucose (0.4 M, 68% inhibition) [Mammalia]; Ca2+ (above 4 mM) [Mammalia]; D-arabinose (0.4 M, 13% inhibition) [Mammalia]; D-ribose (0.4 M, 59% inhibition) [Mammalia]; D-xylose (0.4 M, 36% inhibition) [Mammalia]; L-arabinose (0.4 M, 54% inhibition) [Mammalia]; L-sorbose (0.4 M, 45% inhibition) [Mammalia]; L-Xylose (0.4 M, 16% inhibition) [Mammalia]; Mg2+ (above 4 mM) [Mammalia]; alpha-lactalbumin strongly inhibits the transfer of galactose to free N-acetylglucosamine [Mammalia]; UDPglucose [Mammalia]
KM: 1400 mM for glucose (reaction in absence of alpha-lactalbumin) [Bos taurus]
Source tissue: mammary gland [Mammalia, Mus musculus, Homo sapiens, Bos taurus]; milk [Bos taurus, Ovis aries, Capra hircus]
Post-translational modification: glycoprotein [Mammalia, Bos taurus]; glycoprotein (the glycoprotein contains 1.1% sialic acid, 5.03% galactosamine, 2.47% glucosamine, 2.36% galactose, 0.87% mannose and 0.87% fucose) [Homo sapiens]
Molecular weight: 75000 Da (gel filtration) [Homo sapiens]

West, D.W. Inhibition of lactose synthetase activity by tunicamycin (1985), Biochem. Soc. Trans., 13, 694-695.
Organisms: Rattus norvegicus
Substrates and products: UDPgalactose + D-glucose -> lactose + UDP
Inhibitors (-): tunicamycin; vincristine
Localisation: membrane
Source tissue: mammary gland

Fujita-Yamaguchi, Y.; Yoshida, A. Purification and characterization of human serum galactosyltransferase (lactose synthetase A protein) (1981), J. Biol. Chem., 256, 2701-2706.
Organisms: Homo sapiens
Substrates and products: UDPgalactose + D-glucose -> lactose + UDP
Metals and ions: Mn2+ (required, Km: 0.2 mM)
Activators (+): alpha-lactalbumin (alters the acceptor specificity of the galactosyltransferase and thereby increases lactose synthesis and decreases N-acetylglucosamine synthesis)
KM: 3.4 mM for glucose
Source tissue: blood serum
Post-translational modification: glycoprotein (galactosyl transferase component contains 11% carbohydrate)
Subunits: galactosyl transferase component has a MW of 49000 Da, SDS-PAGE
Purification: galactosyl transferase component

Ivatt, R.J.; Rosemeyer, M.A. Lactose synthetase. The isolation and characterisation of the protein-protein complex (1976), Eur. J. Biochem., 64, 233-242.
Organisms: Bos taurus
Substrates and products: UDPgalactose + D-glucose -> lactose + UDP
Activators (+): alpha-lactalbumin (enhances equally the binding of N-acetylglucosamine or glucose to the galactosyl transferase)
Source tissue: milk
Subunits: dimer (1 * 14500, alpha-lactalbumin, + 1 * 46000, galactosyl transferase, equilibrium sedimentation)
Molecular weight: 14500 Da (1 * 14500, alpha-lactalbumin, + 1 * 46000, galactosyl transferase, equilibrium sedimentation); 46000 Da (1 * 14500, alpha-lactalbumin, + 1 * 46000, galactosyl transferase, equilibrium sedimentation); 60000 Da (complex between galactosyl transferase and alpha-lactalbumin, equilibrium sedimentation)

Jones, E.A. Studies on the particulate lactose synthetase of mouse mammary gland and the role of alpha-lactalbumin in the initiation of lactose synthesis (1972), Biochem. J., 126, 67-78.
Organisms: Mus musculus
Substrates and products: UDPgalactose + D-glucose -> lactose + UDP
KM: 1.7 mM for glucose
Localisation: membrane; soluble
Source tissue: mammary gland

Paquet, M.R.; Moscarello, M.A. A kinetic comparison of partially purified rat liver Golgi and rat serum galactosyltransferases (1984), Biochem. J., 218, 745-751.
Organisms: Bos taurus, Rattus norvegicus
Substrates and products: UDPgalactose + D-glucose -> lactose + UDP [Rattus norvegicus, Bos taurus]
KM: 0.009 mM for UDPgalactose (serum) [Rattus norvegicus]; 0.023 mM for UDPgalactose (liver, Golgi apparatus) [Rattus norvegicus]; 0.06 mM for UDPgalactose (milk) [Bos taurus]; 1.8 mM for glucose (serum) [Rattus norvegicus]; 2 mM for glucose (milk) [Bos taurus]; 2.3 mM for glucose (liver, Golgi apparatus) [Rattus norvegicus]
Localisation: membrane [Rattus norvegicus, Bos taurus]; soluble [Rattus norvegicus, Bos taurus]
Source tissue: blood serum [Rattus norvegicus]; liver [Rattus norvegicus]; milk [Rattus norvegicus, Bos taurus]
Purification: partial [Rattus norvegicus]

Ramakrishnan, B.; Qasba, P.K. Crystal structure of lactose synthase reveals a large conformational change in its catalytic component, the beta1,4-galactosyltransferase-I (2001), J. Mol. Biol., 310, 205-218.
Organisms: Bos taurus, Mus musculus
Protein: catalytic domain of recombinant bovine beta4Gal-T1 from residues 130 to 402, d129 beta4Gal-T1, 33000 Da, and mouse recombinant alpha-lactalbumin [Bos taurus]
Substrates and products: upon substrate binding to beta4Gal-T1, a large conformational change occurs in the region comprising residues 345 to 365. The role of alpha-lactalbumin is to hold glucose by hydrogen bonding with the O-1 hydroxyl group in the acceptor-binding site on beta4Gal-T1, while the N-acetyl group-binding pocket in beta4Gal-T1 adjusts to maximize the interactions with the glucose molecule [Mus musculus, Bos taurus]; UDPgalactose + D-glucose -> lactose + UDP [Mus musculus, Bos taurus]
Subunits: the enzyme is 1.1 complex of a catalytic component beta1,4-galactosyltransferase (beta4gal-T1) and a regulatory component, alpha-lactalbumin [Mus musculus]
Crystal structure: catalytic domain of recombinant bovine beta4Gal-T1 from residues 130 to 402, d129 beta4Gal-T1, 33000 Da, and mouse recombinant alpha-lactalbumin. Crystal structure of enzyme bound with various substrates [Mus musculus, Bos taurus]

Deng, C.; Chen, R.R. A pH-sensitive assay for galactosyltransferase (2004), Anal. Biochem., 330, 219-226.
Organisms: Helicobacter pylori, Neisseria meningitidis
Substrates and products: acceptor substrate specificity, no activity with D-galactose, N-acetylgalactosamine, glucosamine, and lactose as acceptor substrates, no activity with UDP-glucose as donor substrate, overview [Helicobacter pylori]; acceptor substrate specificity, no activity with D-galactose, N-acetylgalactosamine, glucosamine, and lactose as acceptor substrates, overview [Neisseria meningitidis]; UDP-galactose + D-glucose -> UDP + lactose [Neisseria meningitidis, Helicobacter pylori]; UDP-galactose + N-acetyl-D-glucosamine -> UDP + D-galactosyl(1-4)beta-N-acetyl-D-glucosamine [Neisseria meningitidis, Helicobacter pylori]; UDP-glucose + N-acetyl-D-glucosamine -> UDP + D-glucosyl(1-4)beta-N-acetyl-D-glucosamine (about 20% activity compared to UDP-galactose) [Neisseria meningitidis]
Metals and ions: Mn2+ (required, optimal metal cofactor at 0.1 mM MnCl2) [Neisseria meningitidis, Helicobacter pylori]
Inhibitors (-): alpha-lactalbumin (inhibits galactosyl transfer to N-acetylglucosamine) [Helicobacter pylori]
Specific activity: development of a simple and fast pH-sensitive assay method using phenol red as pH-indicator, activities at different temperatures, overview [Helicobacter pylori]; development of a simple and fast pH-sensitive assay method using phenol red as pH-indicator, overview [Neisseria meningitidis]
pH optimum: 8 (about) [Neisseria meningitidis, Helicobacter pylori]
Temperature optimum: 30 °C [Neisseria meningitidis, Helicobacter pylori]
Temperature range: 20-37 °C [Neisseria meningitidis, Helicobacter pylori]
Cloning: expression in Escherichia coli [Neisseria meningitidis, Helicobacter pylori]
Purification: recombinant enzyme fro Escherichia coli [Neisseria meningitidis, Helicobacter pylori]
Names used: beta1,4-galactosyltransferase [Neisseria meningitidis, Helicobacter pylori]; Gal-T1 [Neisseria meningitidis, Helicobacter pylori]; HP0826 [Helicobacter pylori]; LgtB [Neisseria meningitidis]

Yang, M.; Brazier, M.; Edwards, R.; Davis, B.G. High-throughput mass-spectrometry monitoring for multisubstrate enzymes: determining the kinetic parameters and catalytic activities of glycosyltransferases (2005), CHEMBIOCHEM, 6, 346-357.
Organisms: Bos taurus
Reaction and mechanism: UDP-alpha-D-galactose + D-glucose = UDP + lactose (random or ordered bi bi mechanism)
Substrates and products: alpha-UDP-D-galactose + D-glucose -> UDP + lactose (inversion of anomeric configuration to form beta-O-galactosides); alpha-UDP-D-galactose + N-acetyl-D-glucosamine -> UDP + alpha-D-galactosyl(1-4)beta-N-acetyl-D-glucosamine; acceptor substrate specificity, overview
KM: steady-state kinetics for random and ordered bi bi mechanism, overview
Specific activity: development of a high-throughput mass spectrometry multisubstrate assay method
Subunits: x * 50000, recombinant enzyme, SDS-PAGE
Molecular weight: 50000 Da (recombinant enzyme, gel filtration)
Cloning: expression in Escherichia coli
Purification: recombinant enzyme from Escherichia coli strain BL21(DE3)
Names used: beta-1,4-galactosyltransferase; beta-GalT; GT; UGT72B1

Ramakrishnan, B.; Qasba, P.K. Comparison of the closed conformation of the beta1,4-galactosyltransferase-1 (beta4Gal-T1) in the presence and absence of alpha-lactalbumin (LA) (2003), J. Biomol. Struct. Dyn., 21, 1-8.
Organisms: Bos taurus
Substrates and products: molecular interaction with different donor substrates, overview, the enzyme undergoes transition from open to close conformation upon binding of donor or acceptor substrate, overview; UDP-galactose + D-glucose -> UDP + lactose (in presence of alpha-lactalbumin); UDP-galactose + N-acetyl-D-glucosamine -> UDP + D-galactosyl(1-4)beta-N-acetyl-D-glucosamine
Metals and ions: Mn2+ (required)
Variants: C342T (determination and analysis of the closed conformation crystal structure of enzyme mutant in complex with UDP-galactose)
Crystal structure: wild-type and mutant enzyme in closed conformation induced by UDP-galactose, X-ray diffraction structure determination and analysis at 2.3 A resolution, re-refinement or previously determined crystal structures of enzyme complexed with different substrates and Mn2+, overview
Names used: beta1,4-galactosyltransferase-1; beta4Gal-T1

Pisvejcova, A.; Rossi, C.; Husakova, L.; Kren, V.; Riva, S.; Monti, D. beta-1,4-Galactosyltransferase-catalyzed glycosylation of sugar derivatives: Modulation of the enzyme activity by alpha-lactalbumin, immobilization and solvent tolerance (2006), J. Mol. Catal. B, 39, 98-104.
Organisms: Bos taurus
Substrates and products: UDP-D-galactose + D-glucose -> UDP + lactose (lactose synthesis is achieved only in the presence of alpha-lactalbumin. In absence of alpha-lactalbumin the enzyme catalyzes the reaction of EC 2.4.1.90)
Activators (+): methanol (20% v/v, 17% activation)
Inhibitors (-): acetone (20% v/v, 69% inhibition); acetonitrile (20% v/v, complete inhibition); Dimethylsulfoxide (20% v/v, 43% inhibition); dioxane (20% v/v, 88% inhibition); ethanol (20% v/v, 4% inhibition); N,N-Dimethylformamide (20% v/v, 90% inhibition); N-methylpyrrolidone (20% v/v, complete inhibition); tetrahydrofuran (20% v/v, complete inhibition)
Source tissue: milk

Reich, C.M.; Arnould, J.P. Evolution of Pinnipedia lactation strategies: a potential role for alpha-lactalbumin? (2007), Biol. Lett., 3, 546-549.
Organisms: Arctocephalus pusillus pusillus, Arctocephalus tropicalis, Callorhinus ursinus, Leptonychotes weddellii, Neophoca cinerea, Odobenus rosmarus rosmarus, Pusa hispida, Zalophus californianus
Protein: LALBA (A7TWS3), LALBA (A7TWS4) (LALBA (A7TWS3): short isoform of alpha-lactalbumin; South African fur seal; LALBA (A7TWS4): long isoform of alpha-lactalbumin; South African fur seal) [Arctocephalus pusillus pusillus]; LALBA (A7TWS1), LALBA (A7TWS2) (LALBA (A7TWS1): short isoform of alpha-lactalbumin; subantarctic fur seal; LALBA (A7TWS2): long isoform of alpha-lactalbumin; subantarctic fur seal) [Arctocephalus tropicalis]; LALBA (A7TWS5) (alpha-lactalbumin fragment; Northern fur seal) [Callorhinus ursinus]; LALBA (A7TWS8) (alpha-lactalbumin; Weddell seal) [Leptonychotes weddellii]; LALBA (A7TWS7) (alpha-lactalbumin fragment; Australian sea lion) [Neophoca cinerea]; LALBA (A7TWT0) (alpha-lactalbumin; atlantic walrus) [Odobenus rosmarus rosmarus]; LALBA (B7SHL6) (alpha-lactalbumin fragment; i.e. Pusa hispida, ringed seal) [Pusa hispida]; LALBA (A7TWS6) (alpha-lactalbumin; California sealion) [Zalophus californianus]
Natural substrates and products: UDP-galactose + D-glucose -> UDP + lactose [Odobenus rosmarus rosmarus, Arctocephalus tropicalis, Arctocephalus pusillus pusillus, Callorhinus ursinus, Zalophus californianus, Neophoca cinerea, Leptonychotes weddellii, Pusa hispida]
Substrates and products: UDP-galactose + D-glucose -> UDP + lactose (residues necessary for lactose synthesis activity are Phe31, His32, Leu110, Gln117 and Trp118 of alpha-lactalbumin) [Odobenus rosmarus rosmarus, Arctocephalus tropicalis, Arctocephalus pusillus pusillus, Callorhinus ursinus, Zalophus californianus, Neophoca cinerea, Leptonychotes weddellii, Pusa hispida]
Source tissue: liver [Odobenus rosmarus rosmarus, Arctocephalus tropicalis, Arctocephalus pusillus pusillus, Callorhinus ursinus, Zalophus californianus, Neophoca cinerea, Leptonychotes weddellii, Pusa hispida]; mammary gland [Odobenus rosmarus rosmarus, Arctocephalus tropicalis, Arctocephalus pusillus pusillus, Callorhinus ursinus, Zalophus californianus, Neophoca cinerea, Leptonychotes weddellii, Pusa hispida]; milk [Odobenus rosmarus rosmarus, Arctocephalus tropicalis, Arctocephalus pusillus pusillus, Callorhinus ursinus, Zalophus californianus, Neophoca cinerea, Leptonychotes weddellii, Pusa hispida]
Cloning: DNA and amino acid sequence determination and analysis of alpha-lactalbumin component of the lactose synthase complex, aberrant splicing is responsible for the two cDNA variants isolated from mammary tissue, with the longer variant maintaining the third intron and the shorter variant, phylogenetic analysis [Arctocephalus tropicalis, Arctocephalus pusillus pusillus]; DNA and amino acid sequence determination and analysis of alpha-lactalbumin component of the lactose synthase complex, phylogenetic analysis [Odobenus rosmarus rosmarus, Callorhinus ursinus, Zalophus californianus, Neophoca cinerea, Leptonychotes weddellii, Pusa hispida]

Landers, E.; Burkin, H.; Bleck, G.; Howell-Skalla, L.; Miller, D. Porcine beta1,4-galactosyltransferase-I sequence and expression (2009), Reprod. Domest. Anim., 44, 228-234.
Organisms: Sus scrofa
Protein: the beta1,4-galactosyltransferase-I component is encoded by gene B4GALT1
Natural substrates and products: UDP-galactose + D-glucose -> UDP + lactose
Substrates and products: beta1,4-galactosyltransferase-I forms a complex with alpha-lactalbumin to give lactose synthase; UDP-galactose + D-glucose -> UDP + lactose (formation of a beta(1-4)linkage)
Localisation: Golgi apparatus (trans-Golgi complex, beta1,4-galactosyltransferase-I); membrane (B4GALT1 is a type II transmembrane enzyme)
Source tissue: mammary gland (alpha-lactalbumin, a mammary-specific protein)
Post-translational modification: glycoprotein (N-glycosylation of B4GALT1)
Cloning: gene B4GALT1, DNA and amino acid sequence determination and analysis, RT-PCR expression analysis, sequence comparison

Bleck, G.; Wheeler, M.; Hansen, L.; Chester-Jones, H.; Miller, D. Lactose synthase components in milk: concentrations of alpha-lactalbumin and beta1,4-galactosyltransferase in milk of cows from several breeds at various stages of lactation (2009), Reprod. Domest. Anim., 44, 241-247.
Organisms: Bos taurus
Natural substrates and products: UDP-galactose + D-glucose -> UDP + lactose
Substrates and products: UDP-galactose + D-glucose -> UDP + lactose
Localisation: extracellular
Source tissue: milk concentrations of lactose synthase components alpha-lactalbumin and beta1,4-galactosyltransferase in milk of cows from several breeds at various stages of lactation, overview
Names used: More the lactose synthase complex is composed of alpha-lactalbumin and beta1,4-galactosyltransferase components
Organism: Ayrshire, Brown Swiss, Holstein, and Jersey cows
Specific activity (µmol/min/mg): beta1,4-galactosyltransferase in in milk of cows from several breeds at various stages of lactation, overview

Martins, L.F.; Milazzotto, M.P.; Feitosa, W.B.; Coutinho, A.R.; Simoes, R.; Marques, M.G.; Assumpcao, M.E.; Visintin, J.A. Sequence variation of the alpha-lactalbumin gene in Holstein and Nellore cows (2008), Anim. Biotechnol., 19, 194-198.
Organisms: Bos indicus, Bos taurus
Substrates and products: UDP-galactose + D-glucose -> UDP + lactose [Bos taurus, Bos indicus]
Function: malfunction (sequence variations of bovine alpha-lactalbumin are associated with differences in milk yield) [Bos taurus, Bos indicus]
Names used: alpha-lactalbumin (a subunit of lactose-synthase) [Bos taurus, Bos indicus]; lactose synthase [Bos taurus, Bos indicus]; LALBA (a subunit of lactose-synthase) [Bos taurus, Bos indicus]

Do, S.I. Generation of novel chimeric LacdiNAcS by gene fusion of alpha-lactalbumin and beta1,4-galactosyltransferase 1 (2009), Glycoconj. J., 26, 567-575.
Organisms: Bos taurus
Substrates and products: c-LacdiNAcS is auto-lacdiNAcylated and can synthesize GalNAc(beta1-4)GlcNAc structures on cellular glycoproteins; UDP-galactose + D-glucose -> UDP + lactose
Cloning: expressed in Escherichia Lec8 Chinese hamster ovary cells
Names used: c-LacdiNAcS (exhibits N-acetylgalactosaminyltransferase activity in the absence of exogenous alpha-lactalbumin as well as other glycosyltransferase activities including lactose synthase, and beta1,4-galactosyltransferase 1); GalNAc(beta1-4)GlcNAc synthase; lacdiNAc; LACS

Wiertelak, W.; Sosicka, P.; Olczak, M.; Maszczak-Seneczko, D. Analysis of homologous and heterologous interactions between UDP-galactose transporter and beta-1,4-galactosyltransferase 1 using NanoBiT (2020), Anal. Biochem., 593, 113599 .
Organisms: Homo sapiens
Protein: B4GALT1 (P15291)
Natural substrates and products: UDP-alpha-D-galactose + D-glucose -> UDP + lactose + H+
Substrates and products: the enzyme interacts with UDP-galactose transporter SLC35A2
Source tissue: HEK-293T cell
Subunits: homodimer
Cloning: expressed in CHO and Lec8 cells
Names used: B4GALT1; beta-1,4-galactosyltransferase 1

Chen, F.; Chen, B.; Guan, W.; Chen, J.; Lv, Y.; Qiao, H.; Wang, C.; Zhang, Y. Metabolic transition of milk lactose synthesis and up-regulation by AKT1 in sows from late pregnancy to lactation (2017), Cell Biochem. Biophys., 75, 131-138 .
Organisms: Sus scrofa
Natural substrates and products: UDP-alpha-D-galactose + D-glucose -> UDP + lactose
Expression: up-regulated (mRNA expression for the enzyme gradually increases from pregnancy to the 1st day of lactation (day 1), and then to peak lactation (day 17))
Source tissue: mammary gland
Names used: alpha-lactalbumin; LALBA1

Zhang, Y.; Zhang, S.; Guan, W.; Chen, F.; Cheng, L.; Lv, Y.; Chen, J. GLUT1 and lactose synthetase are critical genes for lactose synthesis in lactating sows (2018), Nutr. Metab., 15, 40 .
Organisms: Sus scrofa
Natural substrates and products: UDP-alpha-D-galactose + D-glucose -> UDP + lactose
Expression: up-regulated (the enzyme is upregulated during early to middle lactation and plateaued by late lactation)
Source tissue: milk
Names used: alpha-lactalbumin; B4GALT1; beta1,4-galactosyltransferase1; lactose synthetase; LALBA

Navarre, C.; Smargiasso, N.; Duvivier, L.; Nader, J.; Far, J.; De Pauw, E.; Boutry, M. N-Glycosylation of an IgG antibody secreted by Nicotiana tabacum BY-2 cells can be modulated through co-expression of human beta-1,4-galactosyltransferase (2017), Transgenic Res., 26, 375-384 .
Organisms: Homo sapiens
Protein: B4GALT1 (P15291)
Substrates and products: UDP-alpha-D-galactose + O-beta-D-xylosyl-[IgG antibody] -> UDP + 4-beta-D-galactosyl-O-beta-D-xylosyl-[IgG antibody] (antibody (Lo-BM2) expressed in Nicotiana tabacum strain BY-2 cells)
Localisation: Golgi apparatus
Variants: carbohydrate characterization of an antibody (Lo-BM2) expressed in Nicotiana tabacum strain BY-2 cells shows that the purified Lo-BM2 displays N-glycan homogeneity with a high proportion (about 70%) of the complex GnGnXF glycoform. The stable co-expression of a human beta-1,4-galactosyltransferase targeted to different Golgi subcompartments alters Lo-BM2N-glycosylation and results in the production of an antibody that exhibits either hybrid structures containing a low abundance of the plant epitopes (alpha-1,3-fucose and beta-1,2-xylose), or a large amount of galactose-extended N-glycan structures. Targeting of GalT to different Golgi subcompartments. The sequence corresponding to the catalytic region (amino acid residues 123-397) of the human GalT precursor is fused via a SpeI restriction site to the first 77 amino acids from Nicotiana tabacum GNTI, corresponding to the CTS domain
Cloning: gene B4GALT1, recombinant co-expression of a human IgG2 with a chimeric human GalT targeted to the cis- or trans-Golgi in Nicotiana tabacum strain BY-2 cell microsomes
Names used: B4GALT1; beta-1,4-galactosyltransferase; GALT

Zhu, Y.; Luo, G.; Li, Z.; Zhang, P.; Zhang, W.; Mu, W. Efficient biosynthesis of lacto-N-neotetraose by a novel beta-1,4-galactosyltransferase from Aggregatibacter actinomycetemcomitans NUM4039 (2022), Enzyme Microb. Technol., 153, 109912.
Organisms: Aggregatibacter actinomycetemcomitans, Aggregatibacter actinomycetemcomitans NUM4039
Protein: CQR80_02795 (A0A142G014) [Aggregatibacter actinomycetemcomitans, Aggregatibacter actinomycetemcomitans NUM4039]
Natural substrates and products: UDP-galactose + lacto-N-triose II -> UDP + lacto-N-neotetraose [Aggregatibacter actinomycetemcomitans, Aggregatibacter actinomycetemcomitans NUM4039]
Substrates and products: transfructosylation activity is defined as generating LNnT, and hydrolysis activity is defined as releasing galactose, enzyme Aa-beta-1,4-GalT displays a much higher transglycosylation versus hydrolysis activity [Aggregatibacter actinomycetemcomitans, Aggregatibacter actinomycetemcomitans NUM4039]
Metals and ions: Ca2+ (activates) [Aggregatibacter actinomycetemcomitans]; Mg2+ (required, best at 20 mM) [Aggregatibacter actinomycetemcomitans]; Mn2+ (activates) [Aggregatibacter actinomycetemcomitans]; magnesian ion is the optimum metal ion for the Aa-beta-1,4-GalT activity and Ca2+ and Mn2+ can also highly activate the enzyme. The enzyme displays only hydrolysis activity in the presence of Cd2+ and Ni2+ and is totally inactivated by Zn2+, Cu2+, and Co2+ [Aggregatibacter actinomycetemcomitans]
Inhibitors (-): Cd2+ (inhibits the transfructosylation activity but not the hydrolysis activity of the enzyme) [Aggregatibacter actinomycetemcomitans]; Co2+ (complete inhibition) [Aggregatibacter actinomycetemcomitans]; Cu2+ (complete inhibition) [Aggregatibacter actinomycetemcomitans]; Ni2+ (inhibits the transfructosylation activity but not the hydrolysis activity of the enzyme) [Aggregatibacter actinomycetemcomitans]; Zn2+ (complete inhibition) [Aggregatibacter actinomycetemcomitans]
KM: Michaelis-Menten kinetics, comparisons with other enzymes, overview [Aggregatibacter actinomycetemcomitans]
Specific activity: 3.3 µmol/min/mg (purified recombinant His-tagged enzyme, highest activity of 4.6 U/mg in the presence of 20 mM Mg2+ at pH 8.0 and 30°C comprises 3.3 U/mg of transglycosylation activity and 1.3 U/mg of hydrolysis activity) [Aggregatibacter actinomycetemcomitans]
Function: evolution (beta-1,4-GalTs from Aggregatibacter actinomycetemcomitans, Neisseria meningitidis, and Histophilus somni all show lacto-N-neotetraose (LNnT) biosynthesis activity, but show relatively low identities in amino acid sequence one another. Aa-beta-1,4-GalT has 45.96% and 41.35% amino acid sequence identity with Hs-beta-1,4-GalT and Nm-LgtB, respectively, and the identity between Hs-beta-1,4-GalT and Nm-LgtB is 38.61%) [Aggregatibacter actinomycetemcomitans]; physiological function (beta-1,4-galactosyltransferase (beta-1,4-GalT) of Aggregatibacter actinomycetemcomitans strain NUM4039 catalyzes lacto-N-neotetraose (LNnT) biosynthesis from uridine-diphospho-galactose (UDP-Gal) to lacto-N-triose II (LNT II)) [Aggregatibacter actinomycetemcomitans]
Subunits: x * 29281, sequence calculation, x * 30000, about, recombinant His-tagged enzyme, SDS-PAGE [Aggregatibacter actinomycetemcomitans]
pH optimum: 8 (recombinant enzyme) [Aggregatibacter actinomycetemcomitans]
Temperature optimum: 30 °C (recombinant enzyme) [Aggregatibacter actinomycetemcomitans]
Cloning: DNA and amino acid sequence determination and analysis, recombinant overexpression of His-tagged enzyme in soluble form in Escherichia coli strain BL21(DE3) [Aggregatibacter actinomycetemcomitans]
Purification: recombinant soluble His-tagged enzyme from Escherichia coli strain BL21(DE3) by nickel affinity chromatography [Aggregatibacter actinomycetemcomitans]
Application: synthesis (lacto-N-neotetraose (LNnT), structurally represented as Galbeta1,4GlcNAcbeta1,3Galbeta1,4Glc, is one of the commercialized human milk oligosaccharides (HMOs), a group of complex glycans existing in human milk. The enzyme Aa-beta-1,4-GalT can be considered as a good candidate for practical LNnT production, since it displays much higher transglycosylation versus hydrolysis activity, indicating its great potential for LNnT biosynthesis) [Aggregatibacter actinomycetemcomitans]
Names used: Aa-beta-1,4-GalT [Aggregatibacter actinomycetemcomitans]; beta-1,4-galactosyltransferase [Aggregatibacter actinomycetemcomitans]; beta-1,4-GalT [Aggregatibacter actinomycetemcomitans]; LNnT-producing beta-1,4-GalT [Aggregatibacter actinomycetemcomitans]